Phosphatidylcholine biosynthesis in Chaetomium globosum (strain ATCC 6205 / CBS 148.51 / DSM 1962 / NBRC 6347 / NRRL 1970) (Soil fungus)

Class: Phospholipid metabolism

Member: Phosphatidylethanolamine N-methyltransferase, gene CHO2, UniProt Q2H0U8, EC 2.1.1.17
  a 1,2-diacyl-sn-glycero-3-phosphoethanolamine + S-adenosyl-L-methionine = a 1,2-diacyl-sn-glycero-3-phospho-N-methylethanolamine + S-adenosyl-L-homocysteine + H(+) [RHEA:11164]
  Location: Endoplasmic reticulum membrane; Multi-pass membrane protein
  Evidence for the pathway: by sequence model
